# Golgi apparatus;Nucleoplasm;Vesicles
Organism: Homo sapiens
Source: HPA subcellular, main location

Members (8):
1. LMX1A, RGL1, SH3BP5L, SLA2, STX12, TNRC6A, ZNF526, ZNF569